Pathway figure: HDACs in the Response of Cancer Cells to Cellular Stress and the Potential for Therapeutic Intervention
Paper: The Role of HDACs in the Response of Cancer Cells to Cellular Stress and the Potential for Therapeutic Intervention. Rahma K. Alseksek, et al. Int J Mol Sci. 2022 Aug;23(15):8141. PMC9331760, F4
Candidate Homo sapiens genes, from OCR of the figure and alias matching: KEAP1, SIRT1, MAF, HDAC3, HDAC1, BACH1
Candidate Mus musculus genes, from OCR of the figure and alias matching: Keap1, Sirt1, ac, Maf, 106821731, Hdac3, Hdac1, Bach1

Caption: HDACs coordinate the cellular response to oxidative stress. HDACs coordinate the cellular response to oxidative stress. As a defense mechanism against oxidative stressors, Nrf2 acts as a redox-sensitive transcription factor. Under homeostatic conditions, Keap1 sequesters Nrf2 in the cytoplasm, resulting in its degradation by proteasome. When the cells are subjected to oxidative stress, Nrf2 is activated through its dissociation from the Keap1 complex. Then, the Nrf2 protein is transported to the nucleus, where it is acetylated and dimerized with the MAF protein at the antioxidant reactive element (ARE) site in the promoters of antioxidant genes. Through this process, antioxidant genes are activated to scavenge excess reactive oxygen species (ROS) and maintain mitochondrial function. In response to oxidative stress, HDACs act as a negative regulator of the Nrf2 pathway. (A) SIRT1 inhibits Nrf2 acetylation, which reduces its binding to ARE and thereby obstructs Nrf2-mediated gene expression. (B) HDAC3 is recruited to the ARE site and induces a histone hypoacetylation state, hence repressing ARE-dependent gene expression. (C) HDAC1 forms a complex with Bach1, which competes with Nrf2 for the binding to transcription cofactor MAF in oxidative-stress-response genes. Bach1 acts as a functional inhibitor of Nrf2 by forming a complex with nuclear co-repressor NCoR. Abbreviations: Nrf2, NF-E2–related factor 2; Keap1, Kelch-like ECH associated protein 1; ROS, reactive oxygen species; MAF, musculoaponeurotic fibrosarcoma; ARE, antioxidant responsive element; Bach1, BTB domain and CNC homolog 1; NCoR, nuclear receptor corepressor 1.
